Reaction: NADH + (11E,13E)-icosa-11,13-dienoate = abieta-7,13-dien-18-al + NAD(+) + H2O
Not balanced or not checked.
Compounds:
- NADH (MNXM10; chebi:57945), C21H27N7O14P2, charge -2, SMILES NC(=O)C1=CN([C@@H]2O[C@H](COP(=O)([O-])OP(=O)([O-])OC[C@H]3O[C@@H](N4C=NC5=C4N=CN=C5N)[C@H](O)[C@@H]3O)[C@@H](O)[C@H]2O)C=CC1
- (11E,13E)-icosa-11,13-dienoate (MNXM40793; metacycM:CPD-9842), C20H35O2, charge -1, SMILES CCCCCC/C=C/C=C/CCCCCCCCCC(=O)[O-]
- abieta-7,13-dien-18-al (MNXM490943; chebi:29509), C20H30O, charge 0, SMILES CC(C)C1=CC2=CC[C@@H]3[C@](C)(CCC[C@@]3(C)C=O)[C@H]2CC1
- NAD(+) (MNXM8; chebi:57540), C21H26N7O14P2, charge -1, SMILES NC(=O)C1=CC=C[N+]([C@@H]2O[C@H](COP(=O)([O-])OP(=O)([O-])OC[C@H]3O[C@@H](N4C=NC5=C4N=CN=C5N)[C@H](O)[C@@H]3O)[C@@H](O)[C@H]2O)=C1
- H2O (WATER; mnx:WATER), H2O, charge 0, SMILES [H]O[H]

The same reaction in each source database:
- ModelSEED: H2O + NAD + 4 H+ + Abietal = NADH + 11E, 13E-eicosadienoate

Names: aldehyde dehydrogenase [NAD(P)+]; ALDEHYDE-DEHYDROGENASE-NADORNOP+-RXN.c.metaexp.CPD-8693_CPD-9842_NAD_NADH; ALDH; aldehyde:NAD(P)+ oxidoreductase; aldehyde dehydrogenase [NAD(P)(+)]
EC numbers: 1.2.1.5 (aldehyde dehydrogenase [NAD(P)(+)])
Source identifiers: ModelSEED rxn36596
MetaNetX MNXR181906
